Organism: Bos taurus
Type: enzyme
EC: 2.1.1.33, 2.1.1.-
General function: Involved in tRNA (guanine-N7-)-methyltransferase activity
Specific function: Catalyzes the formation of N(7)-methylguanine at position 46 (m7G46) in tRNA.

Pathways:
N(7)-methylguanine-tRNA biosynthesis; TRNA modification

Associated metabolites:
S-Adenosylmethionine

Protein: tRNA (guanine-N(7)-)-methyltransferase (gene METTL1, UniProt Q2YDF1, BMDBP00423)